Organism: Homo sapiens
Source: OmniPath curated transcription factor targets

Targets, with the resources that list them (3):
- FGF19 (fibroblast growth factor 19): CollecTRI, DoRothEA, ExTRI, GEREDB, NTNU.Curated, TRRUST; PMID 17000708
- FOXO1 (forkhead box O1): CollecTRI, DoRothEA, ExTRI, GOA, NTNU.Curated, TRRUST; PMID 17993506, 21837767
- MMP10 (matrix metallopeptidase 10): SIGNOR; PMID 31650548

Transcription factor: FOXC1 (forkhead box C1)
